A human disease entry

Genes
  (STL1) COL2A1 (collagen type II alpha 1 chain)
  (STL2) COL11A1 (collagen type XI alpha 1 chain)
  (STL3/OSMEDA) COL11A2 (collagen type XI alpha 2 chain)
  (STL4) COL9A1 (collagen type IX alpha 1 chain)
  (STL5) COL9A2 (collagen type IX alpha 2 chain)
  (STL6) COL9A3 (collagen type IX alpha 3 chain)

Pathways
  Cytoskeleton in muscle cells (hsa04820)
  ECM-receptor interaction (hsa04512)
  PI3K-Akt signaling pathway (hsa04151)
  Integrin signaling (hsa04518)
  Focal adhesion (hsa04510)

Networks
  Cytoskeleton in muscle cells (nt06539)
  Integrin signaling (nt06548)

The disease described above: Stickler syndrome
KEGG disease H02072
Category: Congenital malformation

Stickler syndrome (STL) is a hereditary connective tissue disorder of fibrillar collagen. It is characterized by ocular signs (myopia, vitreoretinal degeneration, retinal detachment and cataracts), arthropathy, deafness, cleft palate, micrognathia, and a characteristic flat face. Mutations in the COL2A1, COL11A1, COL11A2, COL9A1, and COL9A2 genes can cause Stickler syndrome.

Parent group
  Vitreoretinal degeneration

Subgroups
  Autosomal dominant otospondylomegaepiphyseal dysplasia (OSMEDA)

Classification
  Human diseases in ICD-11 classification > 20 Developmental anomalies > Multiple developmental anomalies or syndromes > LD2F  Syndromes with multiple structural anomalies, without predominant body system involvement
  Pathway-based classification of diseases > Cellular processes > nt06548  Integrin signaling
  Pathway-based classification of diseases > Cellular processes > nt06539  Cytoskeleton in muscle cells

Comment
  STL3, also known as Stickler syndrome nonocular type, is related to otospondylomegaepiphyseal dysplasia [DS:H02079].

Cross-references
  ICD-11: LD2F.1Y
  MeSH: C537492 C563709 C537493 C537494 C565177
  OMIM: 108300 609508 604841 614134 614284 620022

References
  Rishi P et al. Stickler syndrome. Indian J Ophthalmol 63:614-5 (2015) doi:10.4103/0301-4738.167114
  Miyamoto Y et al. A type II collagen mutation also results in oto-spondylo-megaepiphyseal dysplasia. Hum Genet 118:175-8 (2005) PMID:16189708 [STL1]
  Richards AJ et al. A novel mutation of COL2A1 resulting in dominantly inherited rhegmatogenous retinal detachment. Invest Ophthalmol Vis Sci 46:663-8 (2005) PMID:15671297 [STL1, nonsyndromic ocular]
  Richards AJ et al. A family with Stickler syndrome type 2 has a mutation in the COL11A1 gene resulting in the substitution of glycine 97 by valine in alpha 1 (XI) collagen. Hum Mol Genet 5:1339-43 (1996) PMID:8872475 [STL2]
  Brunner HG et al. A Stickler syndrome gene is linked to chromosome 6 near the COL11A2 gene. Hum Mol Genet 3:1561-4 (1994) PMID:7833911 [STL3]
  Nikopoulos K et al. Autosomal recessive Stickler syndrome in two families is caused by mutations in the COL9A1 gene. Invest Ophthalmol Vis Sci 52:4774-9 (2011) PMID:21421862 [STL4]
  Baker S et al. A loss of function mutation in the COL9A2 gene causes autosomal recessive Stickler syndrome. Am J Med Genet A 155A:1668-72 (2011) PMID:21671392 [STL5]
  Faletra F et al. Autosomal recessive Stickler syndrome due to a loss of function mutation in the COL9A3 gene. Am J Med Genet A 164A:42-7 (2014) PMID:24273071 [STL6]
